ANKRD44
Organism: Homo sapiens
Identifier: Q8N8A2
Protein name: Serine/threonine-protein phosphatase 6 regulatory ankyrin repeat subunit B

Regulation collected from pathway and interaction resources:
1. FOXP3 (Forkhead box protein P3) regulates transcription of ANKRD44 [HTRIdb; PMID 20554955]
2. Binding partners, no direction known: PPP6R1 [HINT, IntAct; PMID 18186651, 24255178, 33961781, 35271311]; USP6 [HPRD, Lit-BM-17; PMID 16555005]

Intercellular roles and location: intracellular